NREP-AS1 (Homo sapiens): relations recorded in Comparative Toxicogenomics Database

NREP-AS1 is affected by S-(1,2-dichlorovinyl)-L-cysteine [PMID 35811015]; benzo[e]pyrene [PMID 30157460]; lipopolysaccharide [PMID 35811015]; methapyrilene [PMID 30157460].